Kdo2-lipid IVA acyltransferase
Rhea reaction RHEA:69396

Enzyme classification: EC 2.3.1.241, Kdo2-lipid IVA acyltransferase
Equation: an alpha-Kdo-(2->4)-alpha-Kdo-(2->6)-lipid IVA + a fatty acyl-[ACP] = an alpha-Kdo-(2->4)-alpha-Kdo-(2->6)-(acyl)-lipid IVA + holo-[ACP]
Left side:
- an alpha-Kdo-(2->4)-alpha-Kdo-(2->6)-lipid IVA [a (Kdo)2-lipid IVA(6−)]: CHEBI:176429; formula C40H56N2O37P2R4, charge -6; SMILES *[C@@H](O)CC(=O)N[C@H]1[C@H](OC[C@H]2O[C@H](OP(=O)([O-])[O-])[C@H](NC(=O)C[C@@H](*)O)[C@@H](OC(=O)C[C@@H](*)O)[C@@H]2O)O[C@H](CO[C@]2(C(=O)[O-])C[C@@H](O[C@]3(C(=O)[O-])C[C@@H](O)[C@@H](O)[C@@H]([C@H](O)CO)O3)[C@@H](O)[C@@H]([C@H](O)CO)O2)[C@@H](OP(=O)([O-])[O-])[C@@H]1OC(=O)C[C@@H](*)O
- a fatty acyl-[ACP]: GENERIC:14125; reactive part O-(S-fatty acylpantetheine-4'-phosphoryl)-L-serine residue (CHEBI:138651)
Right side:
- an alpha-Kdo-(2->4)-alpha-Kdo-(2->6)-(acyl)-lipid IVA [a (Kdo)2-(acyl)-lipid IVA(6−)]: CHEBI:176430; formula C41H55N2O38P2R5, charge -6; SMILES *C(=O)O[C@H](*)CC(=O)N[C@H]1[C@H](OC[C@H]2O[C@H](OP(=O)([O-])[O-])[C@H](NC(=O)C[C@@H](*)O)[C@@H](OC(=O)C[C@@H](*)O)[C@@H]2O)O[C@H](CO[C@]2(C(=O)[O-])C[C@@H](O[C@]3(C(=O)[O-])C[C@@H](O)[C@@H](O)[C@@H]([C@H](O)CO)O3)[C@@H](O)[C@@H]([C@H](O)CO)O2)[C@@H](OP(=O)([O-])[O-])[C@@H]1OC(=O)C[C@@H](*)O
- holo-[ACP]: GENERIC:9685; reactive part O-(pantetheine-4'-phosphoryl)-L-serine residue (CHEBI:64479)
Reaction SMILES (left to right): *[C@@H](O)CC(=O)N[C@H]1[C@H](OC[C@H]2O[C@H](OP(=O)([O-])[O-])[C@H](NC(=O)C[C@@H](*)O)[C@@H](OC(=O)C[C@@H](*)O)[C@@H]2O)O[C@H](CO[C@]2(C(=O)[O-])C[C@@H](O[C@]3(C(=O)[O-])C[C@@H](O)[C@@H](O)[C@@H]([C@H](O)CO)O3)[C@@H](O)[C@@H]([C@H](O)CO)O2)[C@@H](OP(=O)([O-])[O-])[C@@H]1OC(=O)C[C@@H](*)O.*N[C@@H](COP(=O)([O-])OCC(C)(C)[C@@H](O)C(=O)NCCC(=O)NCCSC(*)=O)C(*)=O>>*C(=O)O[C@H](*)CC(=O)N[C@H]1[C@H](OC[C@H]2O[C@H](OP(=O)([O-])[O-])[C@H](NC(=O)C[C@@H](*)O)[C@@H](OC(=O)C[C@@H](*)O)[C@@H]2O)O[C@H](CO[C@]2(C(=O)[O-])C[C@@H](O[C@]3(C(=O)[O-])C[C@@H](O)[C@@H](O)[C@@H]([C@H](O)CO)O3)[C@@H](O)[C@@H]([C@H](O)CO)O2)[C@@H](OP(=O)([O-])[O-])[C@@H]1OC(=O)C[C@@H](*)O.*N[C@@H](COP(=O)([O-])OCC(C)(C)[C@@H](O)C(=O)NCCC(=O)NCCS)C(*)=O
Status: approved, chemically balanced.
Gene Ontology function: GO:0008913 Kdo2-lipid IVA acyltransferase activity
Cross-references: MetaCyc RXN-22488
General form of 1 reaction(s):
- dodecanoyl-[ACP] + alpha-Kdo-(2->4)-alpha-Kdo-(2->6)-lipid IVA (E. coli) = alpha-Kdo-(2->4)-alpha-Kdo-(2->6)-(dodecanoyl)-lipid IVA (E. coli) + holo-[ACP] (RHEA:28442)

Enzymes curated in Swiss-Prot (1 proteins, 1 organisms):
- Haemophilus influenzae (strain ATCC 51907 / DSM 11121 / KW20 / Rd): lpxL, Lipid A biosynthesis acyltransferase (P45239; by sequence model)

Literature: PMID:2203778, PMID:18656959, PMID:8662613
